Ortholog: ankyrin repeat domain-containing protein 27
KEGG ortholog K20175
Symbol: ANKRD27

Functional classification:
* KEGG Orthology (KO) > Brite Hierarchies > Protein families: genetic information processing > Membrane trafficking
* Membrane trafficking > Endosome - Lysosome transport > Rab GTPases and associated proteins > Rab associated proteins
* Membrane trafficking > Others > Specific organelles associated proteins > Melanosome

Genes in model organisms:
* Homo sapiens (human): ANKRD27
* Mus musculus (house mouse): Ankrd27
* Rattus norvegicus (rat): Ankrd27
* Danio rerio (zebrafish): ankrd27

Cross-references:
* GO: 0005085

References:
* Zhang X et al. Varp is a Rab21 guanine nucleotide exchange factor and regulates endosome dynamics. J Cell Sci 119:1053-62 (2006) doi:10.1242/jcs.02810
* Wang F et al. Varp interacts with Rab38 and functions as its potential effector. Biochem Biophys Res Commun 372:162-7 (2008) doi:10.1016/j.bbrc.2008.05.017
